Organism: Bifidobacterium animalis subsp. lactis (strain AD011)

Member: Bifunctional protein FolD, gene folD (BLA_1499), UniProt B8DUV2, EC 1.5.1.5, 3.5.4.9
  (6R)-5,10-methylene-5,6,7,8-tetrahydrofolate + NADP(+) = (6R)-5,10-methenyltetrahydrofolate + NADPH [RHEA:22812]
  (6R)-5,10-methenyltetrahydrofolate + H2O = (6R)-10-formyltetrahydrofolate + H(+) [RHEA:23700]
  Evidence for the pathway: by sequence model

Pathway: tetrahydrofolate interconversion (one-carbon metabolism) in Bifidobacterium animalis subsp. lactis (strain AD011).
